L-arginine biosynthesis in Karelsulcia muelleri (strain GWSS) (Sulcia muelleri)

Class: Amino-acid biosynthesis

Sub-pathway: N(2)-acetyl-L-ornithine from L-glutamate
Step 3 of 4: N-acetyl-gamma-glutamyl-phosphate reductase, gene argC (SMGWSS_110), UniProt A8Z5X3, EC 1.2.1.38
  N-acetyl-L-glutamate 5-semialdehyde + phosphate + NADP(+) = N-acetyl-L-glutamyl 5-phosphate + NADPH + H(+) [RHEA:21588]
  Location: Cytoplasm
  Evidence for the pathway: by sequence model
